MNXR121823: RXN-5603.c

Reaction: NAD(P) + indole-3-ethanol = NAD(P)H + indole-3-acetaldehyde
Not balanced or not checked.
Compounds:
- NAD(P) (MNXM137; metacycM:NAD-P-OR-NOP), C21H25N7O14P2*, charge -1, SMILES [*]O[C@@H]1[C@H](O)[C@@H](COP(=O)([O-])OP(=O)([O-])OC[C@H]2O[C@@H]([N+]3=CC=CC(C(N)=O)=C3)[C@H](O)[C@@H]2O)O[C@H]1N1C=NC2=C(N)N=CN=C21
- indole-3-ethanol (MNXM1686; chebi:17890), C10H11NO, charge 0, SMILES OCCC1=CNC2=C1C=CC=C2
- NAD(P)H (MNXM162231; metacycM:NADH-P-OR-NOP), C21H26N7O14P2*, charge -2, SMILES [*]O[C@@H]1[C@H](O)[C@@H](COP(=O)([O-])OP(=O)([O-])OC[C@H]2O[C@@H](N3C=CCC(C(N)=O)=C3)[C@H](O)[C@@H]2O)O[C@H]1N1C=NC2=C1N=CN=C2N
- indole-3-acetaldehyde (MNXM518; chebi:18086), C10H9NO, charge 0, SMILES O=CCC1=CNC2=C1C=CC=C2
EC numbers: 1.1.1; 1.1.1.71 (alcohol dehydrogenase [NAD(P)(+)])

The same reaction in each source database:
- MetaCyc RXN-5603: (indol-3-yl)ethanol + NAD(P)+ <= (indol-3-yl)acetaldehyde + NAD(P)H + H+
- ModelSEED rxn24107 (RXN-5603.c): Tryptophol + NAD-P-OR-NOP = H+ + Indoleacetaldehyde + NADH-P-OR-NOP
